MNXR120560: reaction in the MetaNetX namespace

Reaction: N-3-(R,R)-epoxysuccinamoyl-(S)-2,3-diaminopropanoate (MNXM1368597) + a DdaD non-ribosomal peptide synthase (MNXM164454) + H(+) (MNXM1) = an N-3-(R,R)-epoxysuccinamoyl-(S)-2,3-diaminopropanoyl-[DdaD non-ribosomal peptide synthase] (MNXM164541) + H2O (WATER)
Mass and charge balanced.
Compounds:
- N-3-(R,R)-epoxysuccinamoyl-(S)-2,3-diaminopropanoate (MNXM1368597; metacycM:CPD-18319), C7H11N3O5, charge 0, SMILES NC(=O)[C@@H]1O[C@H]1C(=O)NC[C@H]([NH3+])C(=O)[O-]
- a DdaD non-ribosomal peptide synthase (MNXM164454; metacycM:DdaD), C14H25N3O8PS*2, charge -1, SMILES [*]N[C@@H](COP(=O)([O-])OCC(C)(C)[C@@H](O)C(=O)NCCC(=O)NCCS)C([*])=O
- H(+) (MNXM1; mnx:PROTON), H, charge 1, SMILES [H+]
- an N-3-(R,R)-epoxysuccinamoyl-(S)-2,3-diaminopropanoyl-[DdaD non-ribosomal peptide synthase] (MNXM164541; metacycM:N-3-epoxysuccinamoyl-DAP-DdaD), C21H35N6O12PS*2, charge 0, SMILES [*]N[C@@H](COP(=O)([O-])OCC(C)(C)[C@@H](O)C(=O)NCCC(=O)NCCSC(=O)[C@@H]([NH3+])CNC(=O)[C@@H]1O[C@H]1C(N)=O)C([*])=O
- H2O (WATER; mnx:WATER), H2O, charge 0, SMILES [H]O[H]
EC numbers: 3.1.2

The same reaction in each source database:
- MetaCyc RXN-16990: an N-3-(R,R)-epoxysuccinamoyl-(S)-2,3-diaminopropanoyl-[DdaD non-ribosomal peptide synthase] + H2O => N-3-(R,R)-epoxysuccinamoyl-(S)-2,3-diaminopropanoate + a DdaD non-ribosomal peptide synthase + H+
